Inactive rhomboid protein 2 (gene RHBDF2, UniProt Q6PJF5, HMDBP13414); also called iRhom2, Rhomboid 5 homolog 2, Rhomboid family member 2, Rhomboid veinlet-like protein 5, Rhomboid veinlet-like protein 6

Organism: Homo sapiens
Specific function: Regulates ADAM17 protease, a sheddase of the epidermal growth factor (EGF) receptor ligands and TNF, thereby plays a role in sleep, cell survival, proliferation, migration and inflammation. Does not exhibit any protease activity on its own.
Domains: Rhomboid (PF01694), Rhomboid_SP (PF12595)

Associated metabolites:
Epidermal growth factor

Gene Ontology:
Biological process: regulation of epidermal growth factor receptor signaling pathway; regulation of protein secretion; negative regulation of protein secretion; proteolysis; protein transport; negative regulation of inflammatory response to antigenic stimulus
Cellular component: endoplasmic reticulum membrane; Golgi lumen; plasma membrane; integral to membrane
Molecular function: growth factor binding

References:
PMID 14702039, PMID 15489334, PMID 18669648, PMID 16625196, PMID 23186163, PMID 24275569, PMID 21406692, PMID 22265016, PMID 29897333, PMID 29897336